Drosophila brains and immunity induction
Brain inflammation triggers macrophage invasion across the blood-brain barrier in Drosophila during pupal stages. Bente Winkler, et al. Sci Adv. 2021 Oct;7(44):eabh0050. PMC8550232, F1

(A and B) Schematic view of (A) a third instar larval CNS and (B) an adult brain each composed of the ventral nerve cord (vnc) and the brain lobes. The subperineurial and the perineurial glia establish the BBB. The remaining glial cell types are astrocyte-like glia (ALG), cortex glia (CG), wrapping glia (WG), ensheathing glia (EG), and midline glia (MG). The thoracic neuromeres (t1 to t3) expand during pupal development, while the abdominal neuromers a1-8 condense. Some neuropil areas of the adult are indicated. (C) Signaling pathways directing the innate immune response. The Toll pathway is preferentially activated by Gram-positive bacteria, and the peptidoglycan recognition proteins (PGRP-LC and PGRP-LE) detect mostly Gram-negative bacteria. All relevant components are indicated. For further details, see main text.

Candidate Drosophila melanogaster genes, from OCR of the figure and alias matching: vnc, cg, wg, PGRP-SA, GNBP1, Dif, Def, Mtk, PGRP-LE, imd, PGRP-LC, Dredd, DptB, AttD
